Systematic diagram to illustrate the enhanced pro inflammatory systemic response in CAE
Cytokine Disturbances in Coronary Artery Ectasia Do Not Support Atherosclerosis Pathogenesis. Usama Boles, et al. Int J Mol Sci. 2018 Jan;19(1):260. PMC5796206, F2

Systematic diagram to illustrate the enhanced pro inflammatory systemic response in CAE. Macrophage activation and the cytokines response. The proposed TH2 pathway activation leads to increased IL-6. However, low IL-4 levels as an outcome of possibly perturbed NK T-cell function lead to poor healing.
